Pathway: NAD(+) biosynthesis
Organism: Burkholderia mallei (strain ATCC 23344)

Class: Cofactor biosynthesis

Sub-pathway: NAD(+) from deamido-NAD(+) (ammonia route)
Step 1 of 1: NH(3)-dependent NAD(+) synthetase, gene nadE (BMAA0760), UniProt Q62CU8, EC 6.3.1.5
  deamido-NAD(+) + NH4(+) + ATP = AMP + diphosphate + NAD(+) + H(+) [RHEA:21188]
  Evidence for the pathway: by sequence model

Sub-pathway: iminoaspartate from L-aspartate (dehydrogenase route)
Step 1 of 1: L-aspartate dehydrogenase, gene nadX (BMAA1329), UniProt Q62BI3, EC 1.4.1.21
  L-aspartate + NADP(+) + H2O = oxaloacetate + NH4(+) + NADPH + H(+) [RHEA:11784]
  L-aspartate + NAD(+) + H2O = oxaloacetate + NH4(+) + NADH + H(+) [RHEA:11788]
  Evidence for the pathway: by sequence model

Sub-pathway: nicotinate D-ribonucleotide from nicotinate
Step 1 of 1: Nicotinate phosphoribosyltransferase, gene pncB (BMA0510), UniProt Q62LW1, EC 6.3.4.21
  5-phospho-alpha-D-ribose 1-diphosphate + nicotinate + ATP + H2O = nicotinate beta-D-ribonucleotide + ADP + phosphate + diphosphate [RHEA:36163]
  Function: Catalyzes the synthesis of beta-nicotinate D-ribonucleotide from nicotinate and 5-phospho-D-ribose 1-phosphate at the expense of ATP.
  Evidence for the pathway: by sequence model

Sub-pathway: quinolinate from L-kynurenine
Step 2 of 3: Kynureninase, gene kynU (BMA0352), UniProt Q62M98, EC 3.7.1.3
  L-kynurenine + H2O = anthranilate + L-alanine + H(+) [RHEA:16813]
  3-hydroxy-L-kynurenine + H2O = 3-hydroxyanthranilate + L-alanine + H(+) [RHEA:25143]
  Cofactors: pyridoxal 5'-phosphate
  Evidence for the pathway: by sequence model

Sub-pathway: quinolinate from iminoaspartate
Step 1 of 1: Quinolinate synthase, gene nadA (BMA2236), UniProt Q62HM0, EC 2.5.1.72
  iminosuccinate + dihydroxyacetone phosphate => quinolinate + phosphate + 2 H2O + H(+) [RHEA:25888]
  Cofactors: [4Fe-4S] cluster
  Location: Cytoplasm
  Evidence for the pathway: by sequence model
